Pathway figure: Cardiovascular molecular imaging
Paper: Molecular imaging in nuclear cardiology: Pathways to individual precision medicine. A. Glasenapp, et al. J Nucl Cardiol. 2020;27(6):2195-2201. PMC7749093, F1
Candidate Homo sapiens genes, from OCR of the figure and alias matching: FAP, CCR2, CXCR4, SSTR2, TSPO

Caption: Overview of cardiovascular molecular imaging. Pathogenetic processes targeted by current radiopharmaceuticals include inflammatory leukocytes, fibroblasts, and proteases involved in matrix reorganization and sympathetic neuronal signaling. Each pathway is thought to influence the others by means of cytokines or signal transduction cascades
